The Vacuolating Cytotoxin (VacA) Family (TC 1.C.9)

Transporter Classification Database family. Class 1: Channels/Pores; subclass 1.C: Pore-Forming Toxins (Proteins and Peptides). 3 transport systems.

1.C.9.1.1  Vacuolating cytotoxin precursor, VacA of 1287 aas that forms a hexameric pore in the membranes of target cells after processing (Pyburn et al. 2016). The 88 kDa secreted VacA protein, composed of an N-terminal p33 domain and a C-terminal p55 domain, assembles first into water-soluble oligomers before inserting into membranes. Details for the insertion process are known (Pyburn et al. 2016). The biology of VacAs has been reviewed (Foegeding et al. 2016). VacA preferentially associates with lipid rafts, and the affinity of VacA for rafts is independent of its capacity to oligomerize or form membrane channels (Raghunathan et al. 2018). Cryoelectron microscopy has been used to resolve 10 structures of VacA assemblies, including monolayer (hexamer and heptamer) and bilayer (dodecamer, tridecamer, and tetradecamer) oligomers (Zhang et al. 2019). The models of the 88-kDa full-length VacA protomer derived from the near-atomic resolution maps are highly conserved among different oligomers and show a continuous right-handed beta-helix made up of two domains with extensive domain-domain interactions. The specific interactions between adjacent protomers in the same layer stabilizing the oligomers are well resolved. For double-layer oligomers, short- and/or long-range hydrophobic interactions between protomers across the two layers were found. These structures and other previous observations led to a mechanistic model wherein VacA hexamer correspond to the prepore-forming state, and the N-terminal region of VacA, responsible for the membrane insertion would undergo a large conformational change to bring the hydrophobic transmembrane region to the center of the oligomer for the membrane channel formation (Zhang et al. 2019). VacA enters cells, localizes to mitochondria, and induces mitochondrial membrane permeability changes due to toxin channel activity (Willhite and Blanke 2004).
  Example: VacA of Helicobacter pylori [Bacteria]
  Substrates: molecule
  Protein: vacA (P55981) - Vacuolating cytotoxin autotransporter - Helicobacter pylori (strain ATCC 700392 / 26695) (Campylobacter pylori) - 1 TMS - Cell outer membrane / Multi-pass membrane protein
  PMIDs: 9252185
  Pfam: PF03797, PF02691

1.C.9.1.2  Autoexporter of vacuolating cytotoxin, VacA or Vac2, of 1287 aas.
  Example: VacA of Helicobacter pylori [Gram-negative bacteria]
  Protein: vacA (Q48245) - Vacuolating cytotoxin autotransporter - Helicobacter pylori (Campylobacter pylori) - 1 TMS - Cell outer membrane / Multi-pass membrane protein
  Structures: 1SEW, 2QV3, 6NYF, 6NYG, 6NYJ, 6NYL, 6NYM, 6NYN, 6ODY
  PMIDs: 8144644, 1587837
  Pfam: PF02691

1.C.9.1.3  Vacuolating cytotoxin domain-containing protein of 2120 aas and 1 N-terminal TMS.
  Example: VacA-like protein of Helicobacter mustelae
  Protein: WP_013023010.1 - vacuolating cytotoxin domain-containing protein - Helicobacter mustelae - 1 TMS